Yanagihara1980_PacemakerActivity (BioModels MODEL1006230072)

Publication: PMID 7265560

This a model from the article:
Reconstruction of sino-atrial node pacemaker potential based on the voltage clamp experiments.
Yanagihara K, Noma A, Irisawa H. Jpn J Physiol 1980;30(6):841-57 7265560 ,
Abstract:
The pacemaker activity of the S-A node cell was explained by reconstructing the pacemaker potential using a Hodgkin-Huxley type mathematical model which was based on the reported voltage clamp data. In this model four dynamic currents, the sodium current iNa, the slow inward current, is, the potassium current, iK, and the hyperpolarization-activated current, ih, in addition to a time-dependent leak current, i1 were included. The model simulated the spontaneous action potential the current voltage relationship, and the voltage clamp experiment in normal Tyrode solution of the rabbit S-A node. Furthermore, the changes of activity induced by the potassium current blocker Ba2+, by applying constant current, acetylcholine, and epinephrine were also reconstructed. It was strongly suggested that the pacemaker depolarization in the S-A node cell is mainly due to a gradual increase of iS during diastole, and that the contribution of iK is much less compared to the potassium current iK2 in the Purkinje fiber pacemaker depolarization. The rising phase of the action potential was due to iS and the plateau phase is determined by both the inactivation of iS and activation of iK.
This model was taken from the CellML repository and automatically converted to SBML.
The original model was: Yanagihara K, Noma A, Irisawa H. (1980) - version=1.0
The original CellML model was created by:
Penny Noble
The University of Oxford


Rules and equations
- d(V_membrane)/dt = (-(i_Na + i_K + i_Leak + i_s + i_h)) / Cm
- d(m)/dt = alpha_m * (1 - m) - beta_m * m
- d(h)/dt = alpha_h * (1 - h) - beta_h * h
- d(n)/dt = alpha_n * (1 - n) - beta_n * n
- d(d)/dt = alpha_d * (1 - d) - beta_d * d
- d(f)/dt = alpha_f * (1 - f) - beta_f * f
- d(q)/dt = alpha_q * (1 - q) - beta_q * q
- i_Na = 0.5 * m^3 * h * (V_membrane - 30)
- alpha_m = 1 * (V_sodium_channel_m_gate + 37) / (-exp((V_sodium_channel_m_gate + 37) / (-10)) + 1)
- beta_m = 40 * exp((V_sodium_channel_m_gate + 62) / (-17.8))
- alpha_h = 1.209 * exp((V_sodium_channel_h_gate + 20) / (-6.534))
- beta_h = 1 / (1 + exp((V_sodium_channel_h_gate + 30) / (-10)))
- i_K = 0.7 * n * (exp(0.0277 * (V_membrane + 90)) - 1) / exp(0.0277 * (V_membrane + 40))
- alpha_n = 0.009 * 1 / (1 + exp((-(V_potassium_channel_n_gate + 3.8)) / 9.71)) + 0.0006
- beta_n = (-2.25) * (V_potassium_channel_n_gate + 40) / (1 - exp((V_potassium_channel_n_gate + 40) / 13.3))
- i_Leak = 0.8 * (1 - exp((-(V_membrane + 60)) / 20))
- i_s = 12.5 * (0.95 * d + 0.05) * (0.95 * f + 0.05) * (exp((V_membrane - 10) / 15) - 1)
- alpha_d = 0.0145 * (V_calcium_channel_d_gate + 35) / (1 - exp((-(V_calcium_channel_d_gate + 35)) / 2.5)) + 0.03125 * V_calcium_channel_d_gate / (1 - exp((-V_calcium_channel_d_gate) / 4.8))
- beta_d = (-4.21) * (V_calcium_channel_d_gate - 5) / (-exp((V_calcium_channel_d_gate - 5) / 2.5) + 1)
- alpha_f = (-3.55) * (V_calcium_channel_f_gate + 20) / (-exp((V_calcium_channel_f_gate + 20) / 5.633) + 1)
- beta_f = 0.000944 * (V_calcium_channel_f_gate + 60) / (1 + exp((-(V_calcium_channel_f_gate + 29.5)) / 4.16))
- i_h = 0.4 * q * (V_membrane + 45)
- alpha_q = 0.00034 * (V_hyperpolarization_activated_channel_q_gate + 100) / (exp((V_hyperpolarization_activated_channel_q_gate + 100) / 4.4) - 1) + 4.95e-05
- beta_q = 0.0005 * (V_hyperpolarization_activated_channel_q_gate + 40) / (1 - exp((-(V_hyperpolarization_activated_channel_q_gate + 40)) / 6)) + 8.45e-05

Parameters
V_membrane (V) = -62.83; Cm = 1; m = 0.047938; V_sodium_channel_m_gate (V); time_sodium_channel_m_gate (time); h = 0.95994; V_sodium_channel_h_gate (V); time_sodium_channel_h_gate (time); n = 0.509494; V_potassium_channel_n_gate (V); time_potassium_channel_n_gate (time); d = 3.2e-05
V_calcium_channel_d_gate (V); time_calcium_channel_d_gate (time); f = 1; V_calcium_channel_f_gate (V); time_calcium_channel_f_gate (time); q = 0.010759; V_hyperpolarization_activated_channel_q_gate (V); time_hyperpolarization_activated_channel_q_gate (time)